Pathway figure: Lactic Acid Transport Mediated by Aquaporin-9: Implications on the Pathophysiology of Preeclampsia
Paper: Lactic Acid Transport Mediated by Aquaporin-9: Implications on the Pathophysiology of Preeclampsia. Yollyseth Medina, et al. Front Physiol. 2021;12:774095. PMC8678610, F5
Text mining of the figure suggests these Homo sapiens genes: BCL10, ECT, MPC2, MPC1, AQP9

Caption: Schematic representation of lactate use by trophoblast cells. In normal pregnancies, trophoblast cells use glucose as a fuel to support the placenta’s cellular growth (A). The excess of lactate due to fetal metabolism may be driven into the maternal circulation by monocarboxylate transports system (MCTs) and AQP9. When the availability of glucose is reduced (B), trophoblast cells can use lactate as a carbon source substitute (dot lines). The uptake of lactate into the cytosol may be facilitated by AQP9 and MCTs localized in the plasma membrane. In the cytosol, lactate can be metabolized into pyruvate or it can pass across the external and inner mitochondria membranes by MCTs or AQP9. In the mitochondria matrix, lactate may be oxidated to pyruvate by a mitochondrial LDH while NAD+ is reduced to NADH. The produced NADH may act as a reactive oxygen species scavenger. In preeclamptic placentas, AQP9 is not functional altering the use of lactate by the trophoblast cells. This may affect the mitochondria function, leading to the activation of the mitochondrial pathway of apoptosis. OMM, Outer Mitochondria membrane; IMM, Inner Mitochondria membrane; ECT, Electron transport chain; TCA cycle, tricarboxylic acid cycle; and MPC 1/2, Mitochondrial pyruvate carrier 1 and 2.
